Target: LRRC52
Organism: Homo sapiens
Identifier: Q8N7C0
Protein name: Leucine-rich repeat-containing protein 52

Regulation collected from pathway and interaction resources:
CD300LB (CMRF35-like molecule 7) acts on LRRC52 [Cellinker; PMID 32589946]
TREM2 (Triggering receptor expressed on myeloid cells 2) acts on LRRC52 [Cellinker; PMID 32589946]

Intercellular roles and location: adhesion, cell adhesion, cell surface, extracellular, ion channel, plasma membrane, plasma membrane transmembrane, transmembrane, transmembrane predicted, transporter